N(6)-methyl-L-lysyl(36)-[histone H3] + 2-oxoglutarate + O2 = L-lysyl(36)-[histone H3] + formaldehyde + succinate + CO2
Rhea reaction RHEA:10784

Participants:
- N(6)-methyl-L-lysyl(36)-[histone H3]: GENERIC:9786; reactive part N(6)-methyl-L-lysine residue (CHEBI:61929, position 36)
- 2-oxoglutarate [2-oxoglutarate(2−)]: CHEBI:16810; formula C5H4O5, charge -2; SMILES O=C([O-])CCC(=O)C(=O)[O-]
- O2 [dioxygen]: CHEBI:15379; formula O2, charge 0; SMILES O=O
- L-lysyl(36)-[histone H3]: GENERIC:9785; reactive part L-lysine residue (CHEBI:29969, position 36)
- formaldehyde: CHEBI:16842; formula CH2O, charge 0; SMILES C=O
- succinate [succinate(2−)]: CHEBI:30031; formula C4H4O4, charge -2; SMILES O=C([O-])CCC(=O)[O-]
- CO2 [carbon dioxide]: CHEBI:16526; formula CO2, charge 0; SMILES O=C=O
Reaction SMILES (left to right): *N[C@@H](CCCC[NH2+]C)C(*)=O.O=C([O-])CCC(=O)C(=O)[O-].O=O>>*N[C@@H](CCCC[NH3+])C(*)=O.[H]C([H])=O.O=C([O-])CCC(=O)[O-].O=C=O
Status: approved, chemically balanced.
Cross-references: MetaCyc RXN-20637; KEGG R10056
Comment: RHEA:10784 part of RHEA:42032
Specific form of: N(6)-methyl-L-lysyl-[protein] + 2-oxoglutarate + O2 = L-lysyl-[protein] + formaldehyde + succinate + CO2 (RHEA:60924)

Literature: PMID:23103944, PMID:19927124, PMID:16362057, PMID:17163647
